MNXR171795: reaction in the MetaNetX namespace

Reaction: 2 FADH2 + 2 H(+) + (+)-malbrancheamide = 2 FAD + 2 chloride + (+)-premalbrancheamide
Mass and charge balanced.
Compounds:
- FADH2 (MNXM1105762; chebi:58307), C27H33N9O15P2, charge -2, SMILES CC1=CC2=C(C=C1C)N(C[C@H](O)[C@H](O)[C@H](O)COP(=O)([O-])OP(=O)([O-])OC[C@H]1O[C@@H](N3C=NC4=C3N=CN=C4N)[C@H](O)[C@@H]1O)C1=C(N2)C(=O)NC(=O)N1
- H(+) (MNXM1; mnx:PROTON), H, charge 1, SMILES [H+]
- (+)-malbrancheamide (MNXM748055; chebi:145651), C21H24Cl2N3O, charge 1, SMILES CC1(C)C2=C(C[C@@]34C[NH+]5CCC[C@]5(C[C@@H]13)C(=O)N4)C1=CC(Cl)=C(Cl)C=C1N2
- FAD (MNXM1364149; chebi:57692), C27H33N9O15P2, charge 0, SMILES CC1=CC2=C(C=C1C)N(C[C@H](O)[C@H](O)[C@H](O)COP(=O)(O)OP(=O)(O)OC[C@H]1O[C@@H](N3C=NC4=C3N=CN=C4N)[C@H](O)[C@@H]1O)C1=NC(=O)NC(=O)C1=N2
- chloride (MNXM735978; chebi:17996), Cl, charge -1, SMILES [Cl-]
- (+)-premalbrancheamide (MNXM748060; chebi:145658), C21H26N3O, charge 1, SMILES CC1(C)C2=C(C[C@@]34C[NH+]5CCC[C@]5(C[C@@H]13)C(=O)N4)C1=CC=CC=C1N2

The same reaction in each source database:
- Rhea 62296: (+)-premalbrancheamide + 2 FADH2 + 2 chloride + 2 O2 = (+)-malbrancheamide + 2 FAD + 4 H2O
